Left side:
- (8S)-8-amino-7-oxononanoate [(8S)-8-amino-7-oxononanoic acid zwitterion]: CHEBI:149468; formula C9H17NO3, charge 0; SMILES C[C@H]([NH3+])C(=O)CCCCCC(=O)[O-]
- L-lysyl-[protein]: GENERIC:9752; reactive part L-lysine residue (CHEBI:29969)
- NADH [NADH(2−)]: CHEBI:57945; formula C21H27N7O14P2, charge -2; SMILES NC(=O)C1=CN([C@@H]2O[C@H](COP(=O)([O-])OP(=O)([O-])OC[C@H]3O[C@@H](n4cnc5c(N)ncnc54)[C@H](O)[C@@H]3O)[C@@H](O)[C@H]2O)C=CC1
- H(+) [hydron]: CHEBI:15378; formula H, charge 1; SMILES [H+]
Right side:
- N(6)-[(2S,3R)-2-amino-8-carboxyoctan-3-yl]-L-lysyl-[protein]: GENERIC:16405; reactive part N(6)-[(2S,3R)-2-amino-8-carboxyoctan-3-yl]-L-lysine residue (CHEBI:149472)
- NAD(+) [NAD(1−)]: CHEBI:57540; formula C21H26N7O14P2, charge -1; SMILES NC(=O)c1ccc[n+]([C@@H]2O[C@H](COP(=O)([O-])OP(=O)([O-])OC[C@H]3O[C@@H](n4cnc5c(N)ncnc54)[C@H](O)[C@@H]3O)[C@@H](O)[C@H]2O)c1
- H2O [water]: CHEBI:15377; formula H2O, charge 0; SMILES O
Reaction SMILES (left to right): C[C@H]([NH3+])C(=O)CCCCCC(=O)[O-].*N[C@@H](CCCC[NH3+])C(*)=O.NC(=O)C1=CN([C@@H]2O[C@H](COP(=O)([O-])OP(=O)([O-])OC[C@H]3O[C@@H](N4C=NC5=C4N=CN=C5N)[C@H](O)[C@@H]3O)[C@@H](O)[C@H]2O)C=CC1.[H+]>>*N[C@@H](CCCC[NH2+][C@H](CCCCCC(=O)[O-])[C@H](C)[NH3+])C(*)=O.NC(=O)C1=CC=C[N+]([C@@H]2O[C@H](COP(=O)([O-])OP(=O)([O-])OC[C@H]3O[C@@H](N4C=NC5=C4N=CN=C5N)[C@H](O)[C@@H]3O)[C@@H](O)[C@H]2O)=C1.[H]O[H]
Status: approved, chemically balanced.

Enzymes curated in Swiss-Prot (2 proteins, 2 organisms):
- Synechocystis sp. (strain ATCC 27184 / PCC 6803 / Kazusa): bioU, (S)-8-amino-7-oxononanoate synthase BioU (Q55650; physiological direction left-to-right; experimental; PMID:32042199)
- Haloferax mediterranei (strain ATCC 33500 / DSM 1411 / JCM 8866 / NBRC 14739 / NCIMB 2177 / R-4) (Halobacterium mediterranei): bioU, (S)-8-amino-7-oxononanoate synthase BioU (I3R9K3; physiological direction left-to-right; curator inference; PMID:32042199)

Literature: PMID:32042199

These participants make up RHEA:63672: (8S)-8-amino-7-oxononanoate + L-lysyl-[protein] + NADH + H(+) = N(6)-[(2S,3R)-2-amino-8-carboxyoctan-3-yl]-L-lysyl-[protein] + NAD(+) + H2O
Cross-references: MetaCyc RXN-21307
Comment: RHEA:63672 part of RHEA:63660
